1-(quinoxalin-6-ylcarbonyl)piperidine
Rattus norvegicus, Comparative Toxicogenomics Database, MeSH C097396

Interactions in context:
- 1-(quinoxalin-6-ylcarbonyl)piperidine promotes the reaction [Amphetamine results in increased expression of FOS mRNA] (PMID 15447667)
